MNXR116246: Renilla-type luciferase

Reaction: CO2 + H(+) + an excited coelenteramide monoanion = O2 + a coelenterazine
Mass and charge balanced.
Compounds:
- CO2 (MNXM13; chebi:16526), CO2, charge 0, SMILES O=C=O
- H(+) (MNXM1; mnx:PROTON), H, charge 1, SMILES [H+]
- an excited coelenteramide monoanion (MNXM742036; metacycM:CPD-20235), C19H13N3O*3, charge -1, SMILES [*]CC1=NC(C2=CC=C([*])C=C2)=CN=C1[N-]C(=O)CC1=CC=C([*])C=C1
- O2 (MNXM735438; chebi:15379), O2, charge 0, SMILES O=O
- a coelenterazine (MNXM743853; metacycM:Coelenterazines), C20H14N3O*3, charge 0, SMILES [*]CC1=C2N=C(CC3=CC=C([*])C=C3)C(=O)N2C=C(C2=CC=C([*])C=C2)N1
EC numbers: 1.13.12.5 (Renilla-type luciferase)

The same reaction in each source database:
- MetaCyc RENILLA-LUCIFERIN-2-MONOOXYGENASE-RXN: a coelenterazine + dioxygen => an excited coelenteramide monoanion + CO2 + H+
